Organism: Dictyoglomus sp. (strain B4A)

Member: Endo-1,4-beta-xylanase B, UniProt P80717, EC 3.2.1.8
  Endohydrolysis of (1->4)-beta-D-xylosidic linkages in xylans.
Member: Endo-1,4-beta-xylanase A, UniProt P80718, EC 3.2.1.8
  Endohydrolysis of (1->4)-beta-D-xylosidic linkages in xylans.

Pathway: xylan degradation (glycan degradation) in Dictyoglomus sp. (strain B4A).
